Organism: Escherichia coli K-12 MG1655
Location: Cell inner membrane; Multi-pass membrane protein
General function: Involved in sodium:dicarboxylate symporter activity
Specific function: Involved in the import of serine and threonine into the cell, with the concomitant import of sodium (symport system)

Pathways
Biosynthesis of siderophore group nonribosomal peptides (ec01053)

Gene Ontology
Component: cell part; membrane
Function: carboxylic acid transmembrane transporter activity; dicarboxylic acid transmembrane transporter activity; organic acid transmembrane transporter activity; sodium:dicarboxylate symporter activity; substrate-specific transmembrane transporter activity; transmembrane transporter activity; transporter activity
Process: carboxylic acid transport; dicarboxylic acid transport; establishment of localization; organic acid transport; transport

References
PMID 11258796, PMID 11206551

Protein: Serine/threonine transporter sstT (sstT, Z4442, UniProt P0AGE5); also called Na(+)/serine-threonine symporter